MNXR144701: myristoyl-UDP-glucosyltransferase (diglucosyl)

Reaction: UDP (MNXM1102128) + Diglucosyl-1,2 dimyristoylglycerol (MNXM6246) = UDP-alpha-D-glucose (MNXM1364019) + Monoglucosyl-1,2 dimyristoylglycerol (MNXM7541)
Not balanced or not checked.
Compounds:
- UDP (MNXM1102128; chebi:58223), C9H11N2O12P2, charge -3, SMILES O=C1C=CN([C@@H]2O[C@H](COP(=O)([O-])OP(=O)([O-])[O-])[C@@H](O)[C@H]2O)C(=O)N1
- Diglucosyl-1,2 dimyristoylglycerol (MNXM6246; seedM:cpd15729)
- UDP-alpha-D-glucose (MNXM1364019; chebi:58885), C15H22N2O17P2, charge -2, SMILES O=C1C=CN([C@@H]2O[C@H](COP(=O)([O-])OP(=O)([O-])O[C@H]3O[C@H](CO)[C@@H](O)[C@H](O)[C@H]3O)[C@@H](O)[C@H]2O)C(=O)N1
- Monoglucosyl-1,2 dimyristoylglycerol (MNXM7541; seedM:cpd15738)

The same reaction in each source database:
- ModelSEED rxn10272 (myristoyl-UDP-glucosyltransferase (diglucosyl)): UDP-glucose + Monoglucosyl-1,2 dimyristoylglycerol = UDP + Diglucosyl-1,2 dimyristoylglycerol
